Pathway figure: Gab2 signaling and its negative regulation by RSK
Paper: Gab2 Phosphorylation by RSK Inhibits Shp2 Recruitment and Cell Motility. Xiaocui Zhang, et al. Mol Cell Biol. 2013 Apr;33(8):1657-1670. PMC3624252, Fig 9

Caption: Schematic representation of Gab2 signaling and its negative regulation by RSK. While Gab2 phosphorylation at tyrosine residues promotes Shp2 recruitment and activation of the Ras/MAPK pathway, RSK-mediated phosphorylation of Gab2 on Ser/Thr residues inhibits Shp2 binding and Shp2-dependent signaling. RSK-mediated phosphorylation of Gab2 likely plays a role in tightly regulating Gab2-dependent biological functions, such as the regulation of cell motility.
